Organism: Ehrlichia ruminantium (strain Gardel)

Sub-pathway: GMP from XMP (L-Gln route)
Step 1 of 1: GMP synthase [glutamine-hydrolyzing], gene guaA (ERGA_CDS_00650), UniProt Q5FF75, EC 6.3.5.2
  XMP + L-glutamine + ATP + H2O = GMP + L-glutamate + AMP + diphosphate + 2 H(+) [RHEA:11680]
  Evidence for the pathway: by sequence model

Pathway: GMP biosynthesis (purine metabolism) in Ehrlichia ruminantium (strain Gardel).
